Reaction: AH2 (MNXM1105763) + diphosphate (MNXM11) + flavuxanthin (MNXM164773) = dimethylallyl diphosphate (MNXM132) + nonaflavuxanthin (MNXM165018) + A (MNXM35) + H2O (WATER)
Not balanced or not checked.
Compounds:
- AH2 (MNXM1105763; chebi:17499), H4*, charge 0, SMILES [H][*]([H])([H])[H]
- diphosphate (MNXM11; chebi:33019), HO7P2, charge -3, SMILES [H]OP(=O)([O-])OP(=O)([O-])[O-]
- flavuxanthin (MNXM164773; chebi:139515), C50H72O2, charge 0, SMILES C=C(C)C(C/C=C(\C)CO)CC/C(C)=C/C=C/C(C)=C/C=C/C(C)=C/C=C/C=C(C)/C=C/C=C(C)/C=C/C=C(\C)CCC(C/C=C(\C)CO)C(=C)C
- dimethylallyl diphosphate (MNXM132; chebi:57623), C5H9O7P2, charge -3, SMILES CC(C)=CCOP(=O)([O-])OP(=O)([O-])[O-]
- nonaflavuxanthin (MNXM165018; chebi:139514), C45H64O, charge 0, SMILES C=C(C)C(C/C=C(\C)CO)CC/C(C)=C/C=C/C(C)=C/C=C/C(C)=C/C=C/C=C(C)/C=C/C=C(C)/C=C/C=C(\C)CCC=C(C)C
- A (MNXM35; chebi:13193), H4*, charge 0, SMILES [H][*]([H])([H])[H]
- H2O (WATER; mnx:WATER), H2O, charge 0, SMILES [H]O[H]

The same reaction in each source database:
- Rhea: nonaflavuxanthin + dimethylallyl diphosphate + A + H2O = flavuxanthin + AH2 + diphosphate

Names: lycopene elongase/hydratase (flavuxanthin-forming)
EC numbers: 2.5.1.149 (lycopene elongase/hydratase (flavuxanthin-forming))
Source identifiers: Rhea 56128
MetaNetX MNXR170645
